Kinetic measurements of one enzymatic reaction
Thermoanaerobacterium thermosulfurigenes: cyclomaltodextrin glucanotransferase (EC 2.4.1.19), amyA (P26827). Source: Thermoanaerobacterium thermosulfurigenes cyclodextrin glycosyltransferase (PMID 12492486).
  forward direction; rate law Substituted-enzyme mechanism; recombinant; pH 6, 60 °C; concentration(unknown compound) 5e-05 mg/ml, concentration(Maltotetraose) 0.00025 to 0.01 M, Km(Maltotetraose) 0.0011 ± 0.0001 M, concentration(4-Nitrophenyl-alpha-D-maltoheptaoside-4,6-O-ethylidene) 0.002 M, kcat 1132 ± 41 s^-1

Reaction: Maltotetraose + 4-Nitrophenyl-alpha-D-maltoheptaoside-4,6-O-ethylidene <-> Ethanol + 4-Nitrophenyl-maltodextrin (SABIO-RK)
MetaNetX Reaction: MNXR132189